Automatic matches of the figure's words to Homo sapiens gene names (unchecked): TLR4, NLRP3, HMGB1, GSDMD, CGAS

Caption: The mechanism of pyroptosis affecting endothelial cells in ALI. In ECs, caspase-1 not only induces pyroptosis, but also participates in the regulation of apoptosis. LPS and hemorrhagic shock (HS) are two major triggers for activation of caspase-1. TLR4 on the cell membrane recognizes LPS and up-regulates NLRP3 expression, thus inducing caspase-1-mediated pyroptosis. Besides, HS promotes the formation of inflammasomes via HMGB1/RAGE signaling pathway. Cleaved caspase-1 is responsible for the downstream caspase-9 and 3 activation leading to apoptosis in EC when Hcy and LPS stimulate simultaneously. Meanwhile, non-canonical pyroptosis pathway mediated by caspase-4/5/11 also occupies a certain role in endothelial pyroptosis. GSDMD cleaved by caspase-11 has another function that promotes mtDNA releases. Through cGAS/STING axis, mtDNA inhibits the expression of YAP, resulting in endothelial cell proliferation disorders. In addition to the above, the effect of pyroptosis on the pulmonary endothelial barrier still needs to be studied.
Paper: Inflammatory Caspases Drive Pyroptosis in Acute Lung Injury. Bohao Liu, et al. Front Pharmacol. 2021;12:631256. PMC7892432, F2
Pathway figure: Mechanism of pyroptosis affecting endothelial cells in ALI
